Frmd4b (MGI:MGI:2141794)
Organism: Mus musculus
Type: Gene Ontology causal activity model

Annotated activities:
- Frmd4b acts causally upstream of or within establishment of epithelial cell polarity [genetic interaction: PMID 20080746]
- Frmd4b has protein binding; input Cyth3 [physical interaction: PMID 11445584]
Other statements:
- Frmd4b (located in cytoplasm) [direct assay: PMID 11445584]
- Frmd4b (located in ruffle) [physical interaction: PMID 11445584]